Diazinon
Cavia porcellus, Comparative Toxicogenomics Database, MeSH D003976

Diazinon results in decreased activity of protein:
- CHRM2 (PMID 15470232)
